Reaction: 3 Na(+) (MNXM27) [side 1] + sulfate (MNXM58) [side 1] = 3 Na(+) (MNXM27) [side 2] + sulfate (MNXM58) [side 2]
Mass and charge balanced. Transport between compartments.
Compounds:
- Na(+) (MNXM27; chebi:29101), Na, charge 1, SMILES [Na+]
- sulfate (MNXM58; chebi:16189), O4S, charge -2, SMILES O=S(=O)([O-])[O-]

The same reaction in each source database:
- BiGG: 3 Sodium [cytosol] + Sulfate [cytosol] = 3 Sodium [extracellular] + Sulfate [extracellular]
- Rhea: sulfate(out) + 3 Na(+)(out) = sulfate(in) + 3 Na(+)(in)
- VMH: 3 Sodium [extracellular] + sulfate [extracellular] => 3 Sodium [cytosol] + sulfate [cytosol]

Names: Sulfate transport via sodium symport

Source identifiers: BiGG SO4t4_3, Rhea 71951, VMH HMR_7700
MetaNetX MNXR104468
